Ortholog: uncharacterized protein
KEGG ortholog K07020

## Functional classification
- KEGG Orthology (KO) > Not Included in Pathway or Brite > Poorly characterized > Function unknown

## Genes in model organisms
- Arabidopsis thaliana (thale cress): AT5G41850
- Oryza sativa japonica (Japanese rice): 4338108
- Mycobacterium tuberculosis H37Rv: Rv0421c
- Pseudomonas aeruginosa PAO1: PA1558

## Cross-references
- COG: COG3571
